Automatic matches of the figure's words to Homo sapiens gene names (unchecked): IL1B, PIK3R1, MMP13, MMP3

Caption: A schematic diagram of the mechanism underlies miR‐155 function in chondrocyte apoptosis and catabolic activity. In chondrocytes, the PI3K/Akt pathway normally functions to suppress apoptosis and catabolism once upon stimulation of IL‐1β through signalling transduction and indirect transcriptional control of collagen Ⅱ, aggrecan, MMP3 and MMP13. However, the IL‐1β secreted in the surroundings binds to its cognate receptor IL‐1R on the membrane of chondrocytes, leading to up‐regulation of miR‐155 via an unknown mechanism, which in turn inhibits PI3K/Akt pathway through targeting PIK3R1, one regulatory subunit of PI3K complex, and thus exacerbating IL‐1β adverse effects to induce chondrocyte apoptosis and catabolism
Paper: MiR‐155 promotes interleukin‐1β‐induced chondrocyte apoptosis and catabolic activity by targeting PIK3R1‐mediated PI3K/Akt pathway. Zhiyong Fan, et al. J Cell Mol Med. 2020 Aug;24(15):8441-8451. PMC7412691, F6
Pathway figure: Schematic diagram of the mechanism underlies miR‐155 function in chondrocyte apoptosis and catabolic activity
